# CSF2RB
Organism: Homo sapiens
Protein name: Cytokine receptor common subunit beta

Receptors in cell-cell communication lists:
ILDR2 (Immunoglobulin-like domain-containing receptor 2): listed by Cellinker (via LIANA)